wsh (ZFIN:ZDB-GENE-070117-2460)
Organism: Danio rerio
Type: Gene Ontology causal activity model

Annotated activities:
- ZDB-GENE-070117-2460 acts causally upstream of or within eye pigmentation [PMID 9007256]
- ZDB-GENE-070117-2460 acts causally upstream of or within developmental pigmentation [PMID 9007256]